Model depicting regulation of exchange frequency by DNA helicases during DSB-induced recombination
Yeast Mph1 helicase dissociates Rad51-made D-loops: implications for crossover control in mitotic recombination. Rohit Prakash, et al. Genes Dev. 2009 Jan 1;23(1):67-79. PMC2632165, F8

Model depicting regulation of exchange frequency by DNA helicases during DSB-induced recombination. (A) Both Mph1 and Srs2 promote the noncrossover SDSA pathway by minimizing the possibility of creating a dHJ. Mph1 displaces the invading strand after DNA synthesis has commenced, thus preventing dHJ formation and promoting SDSA. Mph1 may also inhibit recombination if it dissociates D-loop before invading strand-initiated DNA synthesis. Srs2 possibly removes Rad51 from the unpaired 3′ DNA tail to prevent second end capture and dHJ formation. (B) When the D-loop becomes extended and more stable, dHJs are formed and can be resolved into crossovers and noncrossovers by a yet-unknown resolvase. (C) Sgs1 helicase in complex with Rmi1 and Top3 resolves these mitotic dHJs into noncrossovers.

Possible Homo sapiens genes, matched automatically to the figure's text: TOP3A, RMI1, TTK
